Bulky DNA adducts leading to chromosomal aberrations and mutations
Adverse outcome pathway 644, AOP-Wiki. Short name: Bulky DNA adducts, chromosomal aberrations, and mutations

Abstract:
This AOP network describes the linkage of bulky DNA adduct formation to irreversible genomic damage (chromosomal aberrations and mutations). Irreversible genomic damage is of interest by regulators due to its association with multiple adverse health effects such as cancer and heritable disorders.
Mutagens are genotoxic substances that bind to the DNA sequence, altering the conformation through substitutions, deletions, adductions, or other complex methods. These mutations are possible in both the non-coding and coding regions of DNA and can lead to a silent or functional mutation. Functionality is determined by the location and type of mutation. Bulky DNA adducts are formed by the covalent bonding of a large organic compound to the DNA structure, causing large conformational shifts. Like mutagens, these chemicals' extent of effect depends on location and size of the compound.
The molecular initiating event (MIE) of this AOP is an increase in bulky DNA adducts. These adducts form in all cell types due to exogenous (i.e., exposure to pollutants) as well as endogenous chemicals. These adducts require specific methods of repair that are complex due to the structure changes. For these reasons, it is possible that the repair mechanisms that usually perform adequately can become overwhelmed and thus inadequate (KE1). Due to the inadequate repair (KE1), as well as the conformational change from the adducts forming (MIE), mutations (AO1) can arise. DNA adducts that have failed repair can cause lesions in the DNA (KE2). With an inadequate repair (KE1) that is already struggling to repair the adducts (MIE), it can fail to repair the lesions (KE2) which can lead to chromosomal aberrations (AO2) and/or mutations (AO1).
This AOP’s support is strong due to the depth of understanding of the mechanisms involved. Many of the KERs have robust empirical support while certain KE’s have strong evidence of essentiality. For example, inadequate repair (KE1) has been observed leading to both mutations (AO1) and chromosomal aberrations (AO2) in multiple studies.
We predict that this AOP will gain traffic due to the increasing interest and understanding of the growing abundance of prototypical stressors found in the environment. This AOP points to critical gaps in research and understanding of this pathway. It will also help to guide research to develop quantitative associations as well as modulating factors connecting the KEs across the AOP while providing novel test methods to understand and evaluate the implications of bulky DNA adducts.

Events in order:
1. Molecular initiating event: Bulky DNA adducts, increase [molecular level]
2. Key event: Increase, DNA strand breaks [molecular level]
3. Key event: Inadequate DNA repair [cellular level]
4. Adverse outcome: Increase, Mutations [molecular level]
5. Adverse outcome: Increase, Chromosomal aberrations [cellular level]

Causal links:
- Bulky DNA adducts, increase leads to Inadequate DNA repair (adjacent)
- Increase, DNA strand breaks leads to Inadequate DNA repair (adjacent, evidence high, quantitative understanding moderate)
- Inadequate DNA repair leads to Increase, DNA strand breaks (adjacent, evidence high, quantitative understanding moderate)
- Inadequate DNA repair leads to Increase, Mutations (adjacent, evidence high, quantitative understanding moderate)
- Inadequate DNA repair leads to Increase, Chromosomal aberrations (adjacent, evidence high, quantitative understanding low)
- Bulky DNA adducts, increase leads to Increase, DNA strand breaks (non-adjacent)
- Bulky DNA adducts, increase leads to Increase, Mutations (non-adjacent)
- Bulky DNA adducts, increase leads to Increase, Chromosomal aberrations (non-adjacent)
- Increase, DNA strand breaks leads to Increase, Mutations (non-adjacent, evidence high, quantitative understanding low)
- Increase, DNA strand breaks leads to Increase, Chromosomal aberrations (non-adjacent, evidence high, quantitative understanding low)

Prototypical stressors: Benzo(a)pyrene (CAS 50-32-8); Benzo(b)fluoranthene (CAS 205-99-2); Aristolochic acid (CAS 313-67-7); Naphthalene (CAS 91-20-3); Anthracene (CAS 120-12-7); Phenanthrene (CAS 85-01-8); Pyrene (CAS 129-00-0); Benz(a)anthracene (CAS 56-55-3); Chrysene (CAS 218-01-9); 5-Methylchrysene (CAS 3697-24-3); 3-Methylcholanthrene (CAS 56-49-5); 2-Amino-1-methyl-6-phenylimidazo [4,5-b]pyridine (CAS 105650-23-5)

Taxa (evidence): all species (high)
Life stages: All life stages (high)
Sex: Unspecific (high)

Background:
This AOP examines the effects of increased bulky DNA adducts (MIE), on increased mutations (AO1), and chromosomal aberrations (AO2). In addition to summarizing the current state of knowledge, the AOP aims to identify important evidence gaps, support the development of future AOPs, inform the design of novel testing approaches, and contribute to regulatory decision-making.
The evidence-gathering strategy focused on individual key events (KEs) and key event relationships (KERs). Bulky DNA adducts can form in any organism containing DNA, thus this AOP is not restricted to a specific taxonomic group, species, sex, or life stage.
Most KEs and KERs included in this AOP were reused from AOP 296, Oxidative DNA Damage Leading to Chromosomal Aberrations and Mutations. Rather than oxidative DNA damage, the present AOP introduces bulky DNA adducts as the MIE while retaining much of the downstream biological framework. The objective is to determine whether the existing AOP structure remains valid when an alternative MIE is incorporated, thereby demonstrating the adaptability of the AOP framework to related mechanisms of genotoxicity.
To support this objective, four new KERs are being developed. The first is the adjacent relationship between increased bulky DNA adducts (MIE) and inadequate repair (KE). Three additional non-adjacent KERs are also being evaluated: increased bulky DNA adducts leading directly to increased DNA strand breaks (KE), increased mutations (AO1), and increased chromosomal aberrations (AO2).
This AOP was developed through the collaborative expertise of researchers at the University of Ottawa, particularly Dr. Carole Yauk, and contributors from the Partnership for the Assessment of Risks from Chemicals (PARC). The project seeks to establish the environmental and regulatory relevance of bulky DNA adduct-forming pollutants and their role in genetic damage.
Polycyclic aromatic hydrocarbons (PAHs) serve as a representative stressor for this AOP. Following metabolic activation, PAHs can interact with DNA and form covalent bonds with nucleotides, generating bulky DNA adducts (Henkler et al., 2012; Millen et al., 2012). These adducts represent a critical initiating event in the pathway and can disrupt normal DNA structure and function.
Several validated methods are available for detecting bulky DNA adducts. The ^32P-postlabeling assay is among the most widely used and has undergone numerous methodological refinements to improve sensitivity and application-specific performance (Kovács et al., 2010). Liquid chromatography–tandem mass spectrometry (LC-MS/MS) has also been successfully used for the identification and quantification of bulky DNA adducts (Olsen et al., 2010).
When bulky DNA adducts are not effectively repaired, they can contribute to altered chromosomal structures, genomic instability, and mutations (Baiken et al., 2021; Henkler et al., 2012). Increased mutation frequencies associated with bulky DNA adduct formation have been observed across multiple tissues and species, demonstrating the broad biological relevance of this mechanism (Akerman et al., 2004; Henkler et al., 2012; Long et al., 2018; Schuster et al., 2024).
Mutations and genome instability resulting from bulky DNA adducts can be quantified using several experimental approaches. These include in vitro modeling systems (Broschard et al., 1994) and modern error-corrected sequencing technologies, which enable highly sensitive detection of rare mutations (Olsen et al., 2010; Schuster et al., 2024).
Bulky DNA adducts can also interfere with DNA repair processes, leading to inadequate repair. Deficiencies in repair capacity increase the likelihood that DNA lesions persist and subsequently contribute to DNA strand breaks, chromosomal aberrations, and mutations (Fischer et al., 2018; Liu et al., 2012; Matullo et al., 2001; Mimmler et al., 2016; Thompson et al., 1983).
DNA strand breaks resulting from inadequate repair can be measured using established methods such as the Comet Assay (Burlinson et al., 2012). In human populations, reduced DNA repair capacity has been associated with elevated mutation frequencies (Matullo et al., 2001), further supporting the importance of repair processes within the pathway.
Evidence from knockout and knockdown animal models has also highlighted the role of multiple DNA repair pathways in mitigating the effects of bulky DNA adducts. Studies using repair-deficient mice exposed to chemicals known to induce bulky adducts—including PAHs, heterocyclic aromatic amines, and other genotoxic compounds—have demonstrated increased susceptibility to DNA damage and mutagenesis (Fischer et al., 2018; Liu et al., 2012; Matullo et al., 2001; Mimmler et al., 2016; Thompson et al., 1983).
Overall, the available evidence indicates that inadequate repair is a central mechanistic link within this AOP. Failure to repair bulky DNA adducts increases the persistence of DNA damage, promotes DNA strand breaks, and contributes to the development of both mutations and chromosomal aberrations. These downstream effects collectively support the proposed pathway from bulky DNA adduct formation to adverse genetic outcomes.

Development strategy:
My search strategy was supplemented by documentation and supporting references Overall Assessment from previously developed AOP descriptions, as well as established key events (KEs) and key event relationships (KERs).
The initial literature identification strategy was informed by expert input from Dr. Carole Yauk, Emmanuelle Demuynck, and contributors at PARC. In parallel, developers of the original AOP had begun investigating the newly proposed KEs and KERs and provided an Excel file containing previously screened studies classified as either relevant or not relevant to the developing AOP. Studies confirmed to be relevant were imported into Covidence for further review.
Beginning with a key paper recommended by Dr. Yauk, Connected Papers was used to identify related publications through citation mapping. This included both articles that cited the original paper and those referenced within it.
Because relatively few studies were identified for developing KEs and KERs, through connected papers, the search strategy was expanded using a modified approach based on Huliganga et al. (2022). Broad literature searches were conducted through the University of Ottawa’s Omni search platform using Boolean queries with the “any field contains” option. Due to time constraints and the use of a single reviewer, only the first 50 results from each search were exported in RIS format and uploaded to Covidence. Inclusion criteria were developed using a modified PECO framework adapted from Huliganga et al. (2022).
During title and abstract screening, notes were recorded in Covidence to indicate potential relevance to specific KEs or KERs. Full-text screening was then conducted to confirm these preliminary classifications and identify any additional relationships. Studies that provided support for a KE or KER were documented and retained for evidence of evaluation.
Both biological plausibility and empirical evidence were assessed for each developing KE and KER to identify evidence gaps. This assessment revealed a lack of temporal evidence supporting the relationship between increased bulky DNA adducts (MIE) and chromosomal aberrations (AO2).
To verify whether supporting studies existed for this relationship, additional targeted searches were conducted. These searches focused exclusively on the KER linking bulky DNA adducts and chromosomal aberrations, including variations of both terms and the use of the “any field contains the exact phrase” search option. The complete search queries are provided below.
Because these targeted searches returned fewer than 50 results on average, title and abstract screening were conducted directly within Omni rather than through Covidence. However, the same inclusion criteria were applied. In total, 156 articles were screened across all search stages.
The final search day was the 16th of July using OMNI, supplied by the University of Ottawa, to find any existing support for the KER: Increasing Bulky adducts -> Increase chromosomal aberrations. In this Boolean search, “Bulky DNA adducts” and “chromosomal aberrations" was used to yield 24 articles. Each article was read, first starting with discussion and results to determine if observations were of the desired key events. If the article included one of the desired key events, it was then read for background information and methods to determine inclusion based on the initial criteria.
A key limitation of this review is the relatively small number of articles assessed. Additionally, the literature searches were conducted on different dates, which may have resulted in the omission of relevant studies or inconsistencies in article retrieval.
Future reviews would benefit from conducting all searches on a single date and performing a final update search immediately before publication. This approach would help capture newly published studies and improve the completeness and reproducibility of the evidence-gathering process.

Evidence for chemical initiation (Bulky DNA adducts, increase):
A variety of stressors can induce bulky adducts. The most well studied are Benzo(a)pyrene, Aflatoxin B1 and Aristolochic acid. These compounds have been demonstrated to induce bulky adducts in various in vivo and in vitro methods (). Many studies use 32-P post labelling and other methods to observe the presence of bulky adducts when different doses of a carcinogenic compound are administered. A dose-dependent increase of bulky adducts measured by 32P post-labelling and comet assay was observed by Long et al., 2018 and Lemieux et al., 2011 from Benzo(a)pyrene doses as low as 0.20 mg/kg BW/day in mammalian cells from various tissues in vivo. AFB1-induced adducts were observed by Woo et al. (year) by isotope dilution mass spectrometry (MS) in mice. A dose-dependent increase in Aristolochic Acid induced adducts have been demonstrated by 32-P post labelling in in rodent models (Mei et al., 2006 and McDaniel et al., 2012). The authors noted an increase in adducts from a dose as low as 0.1 mg/kg bodyweight (Li et al., 2020).

Overall assessment:
Overall, the biological plausibility of this AOP network is strong. Most of this network was originally developed by a team of experts within the Health and Environmental Sciences Institute’s Genetic Toxicology Technical Committee who have experience in research on DNA repair and genetic toxicology for decades. Most of the data, weight of evidence, and overall assessments for the original KEs and KERs were reused from the original AOP; it was past the scope of this initial project, but the resources will be updated in the future with new publications.
Most of the new KEs of this AOP are lacking essentiality as this was out of the scope of this project but will be included in the future. For the KE inadequate repair, studies were found that overexpressed or even inhibited the repair mechanisms for removal of bulky adducts. In these studies, it was found that without inhibition there were lower levels of both mutations and aberrations and when repair was inhibited, the aberrations and mutations both increased significantly.
Due to the limited time of this project and focusing on a single KER, not all evidence was able to be assessed for weight just yet but will be completed in the future. The evidence reused from the original AOP was mostly strong and moderate weight, lending a decent weight to the current AOP. The new KERs have yet to be developed except for one, which has overall Moderate weight, will require reassessment in the future.
There are multiple modulating factors for this AOP. These, at the time of writing, mainly focus on polymorphisms in metabolization enzymes as well as repair insufficiencies. These have an impact on both upstream and downstream as they are affecting the concentration of adduct forming chemicals as well as the repair of the adducts preventing leading into aberrations and mutations.
Our quantitative understanding of this AOP is limited at the time of writing. It is complex, due to the differences in tissues metabolism, damage rate, and repair. More understanding of these AOP’s quantitative relationships will be developed in the future as the rest of the AOP is developed and researched.

Domain of applicability:
This AOP is, theoretically, applicable to any sex, life-stage, and taxa. Although the frequency of AOP occurrence may vary among tissues, the underlying biological mechanisms are applicable across tissues and organisms. Adduct formation can occur on any DNA in any organism. The adducts are primarily repaired through nucleotide excision repair (NER) which is a very well understood molecular pathway (Gillet et al., 2006; Reardon et al., 2005). The NER pathway is conserved throughout all organisms as the genes for excision repair have been found in all free-living organisms (Reardon et al., 2005). Repair of DNA strand breaks through homologous recombination (HR) and non-homologous end joining (NHEJ) is also conserved among eukaryotes. Chromosomal aberrations and mutations induced by bulky DNA adducts have been measured in blood cells and bone marrow of the Muta Mouse rodent model (Long et al., 2018) providing strong evidence for this key event relationship.
Bulky DNA adducts and chromosomal aberrations are well-established events in humans. Georgidas et al. (2004, 2005) conducted multiple epidemiological studies finding DNA adducts and chromosomal aberrations in multiple populations exposed to environmental tobacco smoke and B[a]P. Bulky adducts can be measured through multiple methods (e.g., 32P-postlabeling, GC/MS, ELISA), and there are also multiple methods of quantifying chromosomal aberrations (e.g., conventional cytogenetic analysis, sister chromatid exchanges, analysis of micronuclei) (Rossner et al., 2021). Due to the advances in science, PCR-based approaches are increasingly availabe for mutation studies in humans (Matullo et al., 2001). Observations of the MIE and the two AOs of this AOP have been extensively documented in humans.

Essentiality of the key events:
Essentiality of Inadequate DNA repair (KE1)
-
Effect of inadequate repair (KE1) on double-strand break frequency (KE2), mutation frequency (AO1) and chromosomal aberrations (AO2)
-
Caco-2 cells were incubated with 10 µM N-OH-PhIP with or without an ATR inhibitor (ATRi). Upon induction with N-OH-PhIP, there was an elevated number of double-strand breaks. When ATRi was introduced, the number of double-strand breaks almost doubled (measured using a COMET assay). Non-transformed human colonic epithelial cells were incubated with 2.5 µM N-OH-PhIP in both the presence and absence of ATR inhibitor (ATRi). Control cells displayed low frequencies of aberrations, measured by light microscopy. Alone, N-OH-PhIP induced a slight increase in aberrations per cell population and per metaphase. Inhibition of ATR markedly increased the frequency of aberrations per cell and per metaphase. Combined exposure to N-OH-PhIP and ATRi potentiated the frequency of cells with aberrations and number of aberrations per metaphase spread (Mimmler et al., 2016).
-
Increasing levels of BPDE resulted in increasing mutation frequency in Chinese hamster ovary cells (CHO) HPRT genes. At 500-nM BPDE there were ~1000 mutants per 1 million cells. However, when ABT888 (a PARP1 & PARP2 inhibitor) was introduced, the mutation frequency increased to ~1,500 per 1 million cells (Fischer et al., 2018).
-
Both parent cells (AA8) and daughter cell line (UV5) were exposed to multiple mutagenic compounds (e.g., BaP, DMBA, 3-MC, 2-AAF, & Aflotoxin B1). The daughter UV5 cells lack the incision step of excision repair. For all mutagenic compounds, the daughter cells expressed higher sensitivity to mutagenicity than the parent cells (Thompson et al., 1983).

Weight of evidence:
1. Support for biological plausibility | Defining Question | High (Strong) | Moderate | Low (Weak)
Is there a mechanistic relationship between KEup and KEdown consistent with established biological knowledge? | Extensive understanding of the KER based on extensive previous documentation and broad acceptance. | KER is plausible based on analogy to accepted biological relationships, but scientific understanding is incomplete | Empirical support for association between KEs, but the structural or functional relationship between them is not understood.
MIE1 → KE1: Increase, Bulky DNA adducts leads to inadequate repair | Moderate – The mechanistic interaction of bulky DNA adducts leading to inadequate repair is biologically plausible but not extensively researched. Due to structural changes as well as the induction of double strand breaks through stress on replication, it is biologically plausible that the repair systems would be inadequate to repair higher doses.
KE1 → KE2: Inadequate DNA repair leads to Increase, DNA strand breaks | Strong – It is well understood that failed repair on replication fork stalls, induced by bulky adducts (as well as other DNA damage), leads to double strand and single strand breaks in the DNA structure.
KE2 → KE1: Increase, DNA strand breaks leads to Inadequate DNA repair | Strong – The repair systems involved with the repair of DNA strand breaks can be overwhelmed and saturated with too many repairs to keep up with. It is possible at this point to have the breaks to accumulate and persist after repair.
KE1 → AO1: Inadequate repair leads to Increase, mutations | Strong – Many studies have demonstrated a lack of repair leading to an increase in mutations in both model organisms, in vivo, and in human cell lines. These mechanisms are well understood and studied.
KE1 → AO2: Inadequate repair leads to Increase, chromosomal aberrations | Strong – With a lack, or at least inadequate, repair system of DSBs, it is possible for them to accumulate in the system. These persistent DNA double strand breaks have been associated as a significant precursor to chromosomal aberrations. There have been many studies detailing the different types of chromosomal aberrations resulting from different timings as well as the specific repair inadequacies.
Non-adjacent: KE2 →AO1: Increase, DNA strand breaks leads to Increase, mutations | Strong – DNA strand break repair has been extensively studied. Although DNA strand breaks themselves are not mutations, repair of DSBs through error-prone mechanisms such as non-homologous end joining (NHEJ) can generate mutations, including deletions, insertions, translocations, and occasionally base substitutions.
Non-adjacent: MIE → KE2: Increase, Bulky DNA adducts leads to Increase, DNA strand breaks | Moderate – It is known that bulky DNA adducts introduce replication fork stalling and eventually collapse. This collapse can result in double and single strand breaks. The exact quantitative relationship is not well known, as well as the rate of adducts needed to induce the strand breaks.
Non-adjacent: MIE → AO1: Increase, Bulky DNA adducts leads to Increase, mutations | Moderate – The plausibility for the increase in mutations from bulky DNA adducts is documented and has been studied. However, the direct interaction between the two is not quantified.
Non-adjacent: KE2→AO2: Increase, DNA strand breaks leads to Increase, chromosomal aberrations | Strong – Double strand breaks have been studied extensively and even been found to be a precursor specifically to chromosomal aberrations. Without strand breaks, there is a limited possibility of chromosomal aberrations occurring. Increasing breaks have been found to lead to an increasing number of aberrations (e.g. micronuclei formation).
Non-adjacent: MIE → AO2: Increase, bulky DNA adducts leads to Increase, chromosomal aberrations | Strong – It is known that adducts lead to double strand breaks as well as collapses in replication forks. Double strand breaks are known to be a precursor and heavily involved in the formation of chromosomal aberrations.
2. Support for Essentiality of KEs | Defining Question | High (Strong) | Moderate | Low (Weak)
Are downstream KEs and/or the AO prevented if an upstream KE is blocked? | Direct evidence from specifically designed experimental studies illustrating essentiality for at least one of the important KEs | Indirect evidence that sufficient modification of an expected modulating factor attenuates or augments a KE | No or contradictory experimental evidence of the essentiality of any of the KEs.
MIE: Increase, Bulky DNA adducts | Moderate – Recent studies have demonstrated correlations between bulky DNA adduct formation, DNA double-strand breaks, the downstream KEs, and both AOs. However, there is limited evidence directly assessing the essentiality of bulky DNA adducts in the induction of chromosomal aberrations or mutations, as well as their causal relationship with downstream KEs. Therefore, the weight of evidence for essentiality is considered moderate.
KE1: Inadequate repair | Strong – Multiple studies have demonstrated the critical role of nucleotide excision repair (NER) in the removal of bulky DNA adducts. Inhibition or deficiency of NER results in increased mutation and chromosomal aberration frequencies, whereas enhanced repair capacity reduces these downstream effects. Together, these findings provide strong evidence that inadequate repair is essential for progression to downstream KEs and AOs.
KE2: DNA strand breaks | Moderate – Evidence for the essentiality of DNA strand breaks is limited. Most available studies assess strand breaks indirectly, and no studies were identified that directly evaluated whether preventing or reducing DNA strand breaks attenuates the downstream KEs or AOs. Consequently, evidence supporting essentiality is considered moderate.
3. Empirical Support for KERs | Defining Question | High (Strong) | Moderate | Low (Weak)
Does empirical evidence support that a change in KEup leads to an appropriate change in KEdown? Does KEup occur at lower doses and earlier time points than KE down and is the incidence of KEup> than that for KEdown? Inconsistencies? | Multiple studies showing dependent change in both events following exposure to a wide range of specific stressors. No or few critical data gaps or conflicting data | Demonstrated dependent change in both events following exposure to a small number of stressors. Some inconsistencies with expected pattern that can be explained by various factors. | Limited or no studies reporting dependent change in both events following exposure to a specific stressor; and/or significant inconsistencies in empirical support across taxa and species that don’t align with hypothesized AOP.
MIE1 → KE1: Increase, Bulky DNA adducts leads to inadequate repair | Low – There are currently a limited number of studies that quantitatively evaluate the effects of bulky DNA adducts on repair systems.
KE1 → KE2: Inadequate DNA repair leads to Increase, DNA strand breaks | Moderate – Multiple studies have directly measured the effects of inhibiting specific DNA repair enzymes or using repair-deficient cell lines on DNA strand break levels. However, the overall quantitative understanding of these relationships remains limited. In addition, there is a lack of studies demonstrating temporal concordance between inadequate repair and the occurrence of strand breaks.
KE2 → KE1: Increase, DNA strand breaks leads to Inadequate DNA repair | Moderate – DNA strand breaks and subsequent inadequate repair have been measured in numerous studies, providing evidence for dose-response and temporal concordance. However, the error rates and efficiencies of specific DNA repair mechanisms remain uncertain and, in some cases, controversial.
KE1 → AO1: Inadequate repair leads to Increase, mutations | Strong – Both in vitro and in vivo studies have consistently demonstrated that deficiencies in DNA repair result in increased mutation rates. Conversely, overexpression of repair proteins has been shown to reduce mutation frequencies, further supporting the causal relationship between these key events.
KE1 → AO2: Inadequate repair leads to Increase, chromosomal aberrations | Moderate – Multiple studies have reported associations between inadequate DNA repair and increased chromosomal aberrations. However, many of these studies assessed the two events indirectly, limiting the strength of evidence for temporal concordance.
Non-adjacent: KE2 →AO1: Increase, DNA strand breaks leads to Increase, mutations | Moderate – Multiple in vitro and in vivo studies demonstrate both temporal and dose concordance between DNA strand breaks and mutation formation. These relationships have been observed across different stressors and exposure conditions, supporting concordance across multiple experimental systems.
Non-adjacent: MIE → KE2: Increase, Bulky DNA adducts leads to Increase, DNA strand breaks | Weak – Available studies primarily assess these events indirectly. While some investigations have measured biomarkers associated with strand breaks, such as micronuclei formation, relatively few studies have directly quantified DNA strand breaks alongside bulky DNA adducts. Consequently, evidence for temporal, dose-response, and incidence concordance is limited.
Non-adjacent: MIE → AO1: Increase, Bulky DNA adducts leads to Increase, mutations | Moderate – Several studies have directly measured both bulky DNA adduct formation and mutation frequency, allowing dose concordance to be inferred. However, there is a lack of studies specifically designed to assess temporal concordance and incidence concordance between these events, and the available evidence is generally limited in this regard.
Non-adjacent: KE2→AO2: Increase, DNA strand breaks leads to Increase, chromosomal aberrations | Moderate – Due to variability in the methods used to measure DNA strand breaks and chromosomal aberrations, the dose-response relationship remains incompletely characterized. However, evidence for temporal concordance is strong and has been demonstrated in both in vitro and in vivo studies.
Non-adjacent: MIE → AO2: Increase, bulky DNA adducts leads to Increase, chromosomal aberrations | Moderate – Recent studies have directly measured chromosomal aberrations (e.g., micronuclei formation) alongside bulky DNA adduct levels or exposure of doses, providing evidence for dose concordance. However, there are limited, if any, studies specifically evaluating temporal and incidence concordance between these events.

Known modulating factors:
Modulating Factor (MF) | Influence or Outcome | KER(s) involved
Medications | Specific medications, like those used to treat cancer, can cause decreases in repair efficiency. | All KERs (all repair on adequate repair)
Metabolizing polymorphisms | With a specific polymorphism it is possible to see an increase in metabolization of adduct forming chemicals | Increase, bulky DNA adducts
Age | Lowers efficiency of repair, introduces more mutations, strand breaks, and overall stress. | Inadequate repair (increase), strand breaks (increase), chromosomal aberrations (increase), mutations (increase)

Quantitative considerations:
Overall, the quantitative understanding of this AOP is weak. Due to the different LOGELs reported by Long et al. (2016) across all tested tissues, it is difficult to establish the quantitative relationships among the various KEs. In addition, several other factors must be considered, including polymorphisms in metabolizing proteins, deficiencies in DNA repair mechanisms, and aging. These factors can alter the quantitative relationships within the AOP and significantly affect its overall function. To achieve a comprehensive understanding of the quantitative aspects of this AOP, all KEs would need to be clearly defined and systematically studied across multiple tissues and cell-cycle phases to establish a reliable baseline.

Potential applications:
Research is increasingly moving away from the use of animals and other living organisms toward in vitro and in silico models. To support this transition, it is important to first understand the basic biological mechanisms (i.e., the MIEs and KEs) to accurately develop future studies focused on relevant endpoints, while also preventing unnecessary testing for which relevant data already exist.
This understanding is also important in the risk assessment process, even when the AOP is not biologically active at clinically relevant doses. This AOP can be used as a framework for determining the probability of agents inducing DNA adducts through different mechanism-based tests. In accordance with the Bradford–Hill criteria, this AOP can help determine whether a stressor induces bulky DNA adducts as a primary mechanism of action.
Bulky DNA adducts are a well-established biomarker of exposure to a wide range of chemicals and can serve as a useful endpoint in risk assessment. Once it has been demonstrated that a chemical follows this AOP, it becomes possible to develop a quantitative assessment of the stressor using in vivo genotoxicity data (e.g., micronuclei formation or mutations).
This AOP can inform various testing approaches, including more specific fit-for-purpose assays that quantitatively relate KEs to adverse genotoxic outcomes. In addition, this AOP document helps address gaps in the quantitative understanding of genomic damage induced by bulky DNA adducts.
In conclusion, this AOP, as well as others like it, can be applied in many aspects of the regulatory assessment of chemicals. These applications include highlighting gaps and uncertainties in mechanisms of action (MOAs) and in the quantitative understanding of specific AOPs; facilitating the development of new testing strategies; identifying appropriate methods for evaluating untested chemicals and linking them to relevant AOPs; and ultimately influencing the research paradigm to improve the assessment of MOAs, apical endpoints, and the overall risk assessment framework.

References:
G.S Akerman, B.A Rosenzweig, O.E Domon, L.J McGarrity, L.R Blankenship, C.A Tsai, S.J Culp, J.T MacGregor, F.D Sistare, J.J Chen, S.M Morris, Gene expression profiles and genetic damage in benzo(a)pyrene diol epoxide-exposed TK6 cells, Mutation Research - Fundamental and Molecular Mechanisms of Mutagenesis, Volume 549, Issues 1–2, 2004, Pages 43-64, ISSN 1386-1964, https://doi.org/10.1016/j.mrfmmm.2003.11.013.
Baiken Y, Kanayeva D, Taipakova S, Groisman R, Ishchenko AA, Begimbetova D, Matkarimov B and Saparbaev M (2021) Role of Base Excision Repair Pathway in the Processing of Complex DNA Damage Generated by Oxidative Stress and Anticancer Drugs. Front. Cell Dev. Biol. 8:617884. doi: 10.3389/fcell.2020.617884
Bi, Xiaohui, et al. “DNA Polymerase κ Is Specifically Required for Recovery from the Benzo[a]Pyrene-Dihydrodiol Epoxide (BPDE)-Induced S-Phase Checkpoint.” The Journal of Biological Chemistry [United States], vol. 280, no. 23, June 2005, pp. 22343–55, https://doi.org/10.1074/jbc.M501562200.
Fischer, J.M.F., Zubel, T., Jander, K. et al. PARP1 protects from benzo[a]pyrene diol epoxide-induced replication stress and mutagenicity. Arch Toxicol 92, 1323–1340 (2018). https://doi.org/10.1007/s00204-017-2115-6
Georgiadis, P., et al. “Impact of Phase I or Phase II Enzyme Polymorphisms on Lymphocyte DNA Adducts in Subjects Exposed to Urban Air Pollution and Environmental Tobacco Smoke.” Toxicology Letters [Shannon], vol. 149, no. 1, April 2004, pp. 269–80, https://doi.org/10.1016/j.toxlet.2003.12.038.
Georgiadis, Panagiotis, et al. “Interactions between CYP1A1 Polymorphisms and Exposure to Environmental Tobacco Smoke in the Modulation of Lymphocyte Bulky DNA Adducts and Chromosomal Aberrations.” Carcinogenesis (New York) [Oxford], vol. 26, no. 1, January 2005, pp. 93–101, https://doi.org/10.1093/carcin/bgh294.
Gillet, Ludovic C. J., and Orlando D. Schärer. “Molecular Mechanisms of Mammalian Global Genome Nucleotide Excision Repair.” Chemical Reviews [United States], vol. 106, no. 2, February 2006, pp. 253–76, https://doi.org/10.1021/cr040483f.
Henkler, F., Stolpmann, K., Luch, A. (2012). Exposure to Polycyclic Aromatic Hydrocarbons: Bulky DNA Adducts and Cellular Responses. In: Luch, A. (eds) Molecular, Clinical and Environmental Toxicology. Experientia Supplementum, vol 101. Springer, Basel. https://doi.org/10.1007/978-3-7643-8340-4_5
Huliganga E, Marchetti F, O'Brien JM, Chauhan V, Yauk CL. A Case Study on Integrating a New Key Event Into an Existing Adverse Outcome Pathway on Oxidative DNA Damage: Challenges and Approaches in a Data-Rich Area. Front Toxicol. 2022 Apr 28;4:827328. doi: 10.3389/ftox.2022.827328. PMID: 35573276; PMCID: PMC9097222.
Kaufmann, William K. “Pathways of Human Cell Post-Replication Repair.” Carcinogenesis (New York) [Oxford], vol. 10, no. 1, January 1989, pp. 1–11, https://doi.org/10.1093/carcin/10.1.1.
Lan Chun Tu, Sei ichi Matsui, Terry A. Beerman; Hedamycin, a DNA alkylator, induces γH2AX and chromosome aberrations: Involvement of phosphatidylinositol 3-kinase–related kinases and DNA replication fork movement. Mol Cancer Ther 1 August 2005; 4 (8): 1175–1185. https://doi.org/10.1158/1535-7163.MCT-05-0054
Leslie Recio, Lee R. Shugart, Abraham W. Hsie, The relationship between benzo(a)pyrene diol-epoxide-DNA adducts and mutagenicity in the CHOHPGRT assay, Fundamental and Applied Toxicology, Volume 8, Issue 2, 1987, Pages 243-252, ISSN 0272-0590, https://doi.org/10.1016/0272-0590(87)90123-0.
Lívia Anna, Reetta Holmila, Katalin Kovács, Erika Győrffy, Zoltán Győri, Judit Segesdi, János Minárovits, Ibolya Soltész, Szilárd Kostič, Attila Csekeő, Kirsti Husgafvel-Pursiainen, Bernadette Schoket, Relationship between TP53 tumour suppressor gene mutations and smoking-related bulky DNA adducts in a lung cancer study population from Hungary, Mutagenesis, Volume 24, Issue 6, November 2009, Pages 475–480, https://doi.org/10.1093/mutage/gep031
Long, A.S., Wills, J.W., Krolak, D. et al. Benchmark dose analyses of multiple genetic toxicity endpoints permit robust, cross-tissue comparisons of MutaMouse responses to orally delivered benzo[a]pyrene. Arch Toxicol 92, 967–982 (2018). https://doi.org/10.1007/s00204-017-2099-2
Matullo, G., Guarrera, S., Carturan, S., Peluso, M., Malaveille, C., Davico, L., Piazza, A. and Vineis, P. (2001), DNA repair gene polymorphisms, bulky DNA adducts in white blood cells and bladder cancer in a case-control study. Int. J. Cancer, 92: 562-567. https://doi.org/10.1002/ijc.1228
Millen, A. L., Sharma, P., & Wetmore, S. D. (2012). C8-Linked Bulky Guanosine DNA Adducts: Experimental And Computational Insights Into Adduct Conformational Preferences And Resulting Mutagenicity. Future Medicinal Chemistry, 4(15), 1981–2007. https://doi.org/10.4155/fmc.12.138
Mimmler, Maximilian, et al. “DNA Damage Response Curtails Detrimental Replication Stress and Chromosomal Instability Induced by the Dietary Carcinogen PhIP.” Nucleic Acids Research [England], vol. 44, no. 21, December 2016, pp. 10259–76, https://doi.org/10.1093/nar/gkw791.
Mohammad Shoeb, Helen C.S. Meier, James M. Antonini, Telomeres in toxicology: Occupational health, Pharmacology & Therapeutics, Volume 220, 2021, 107742, ISSN 0163-7258, https://doi.org/10.1016/j.pharmthera.2020.107742.
Nikolova, Teodora, et al. “The γH2AX Assay for Genotoxic and Nongenotoxic Agents: Comparison of H2AX Phosphorylation with Cell Death Response.” Toxicological Sciences [United States], vol. 140, no. 1, July 2014, pp. 103–17, https://doi.org/10.1093/toxsci/kfu066.
Olsen AK, Andreassen Å, Singh R, Wiger R, Duale N, et al. (2010) Environmental Exposure of the Mouse Germ Line: DNA Adducts in Spermatozoa and Formation of De Novo Mutations during Spermatogenesis. PLOS ONE 5(6): e11349. https://doi.org/10.1371/journal.pone.0011349
Paul A White, George R Douglas, David H Phillips, Volker M Arlt, Quantitative relationships between lacZ mutant frequency and DNA adduct frequency in Muta™Mouse tissues and cultured cells exposed to 3-nitrobenzanthrone, Mutagenesis, Volume 32, Issue 2, 1 March 2017, Pages 299–312, https://doi.org/10.1093/mutage/gew067
Pavel Rossner, et al. “Genetic Toxicology and Carcinogenesis.” Toxicology for the Health and Pharmaceutical Sciences, edited by Antonio Peña-Fernández et al., 1st ed., CRC Press, 2022, pp. 81–97, https://doi.org/10.1201/9780203730584-5.
Reardon, Joyce T., and Aziz Sancar. “Nucleotide Excision Repair.” Progress in Nucleic Acid Research and Molecular Biology, edited by Kivie Moldave, vol. 79, Elsevier Science & Technology, 2005, pp. 183–235, https://doi.org/10.1016/S0079-6603(04)79004-2.
Rossner, Pavel, et al. “Molecular Epidemiology Focused on Airborne Carcinogens.” Air Pollution and Health Effects, edited by Srikanth S. Nadadur and John W. Hollingsworth, Springer London, Limited, 2015, pp. 185–212, https://doi.org/10.1007/978-1-4471-6669-6_7.
Schuster DM, LeBlanc DPM, Zhou G, Meier MJ, Dodge AE, White PA, Long AS, Williams A, Hobbs C, Diesing A, Smith-Roe SL, Salk JJ, Marchetti F, Yauk CL. Dose-related Mutagenic and Clastogenic Effects of Benzo[b]fluoranthene in Mouse Somatic Tissues Detected by Duplex Sequencing and the Micronucleus Assay. bioRxiv [Preprint]. 2024 Jul 26:2024.07.26.605228. doi: 10.1101/2024.07.26.605228. Update in: Environ Sci Technol. 2024 Dec 10;58(49):21450-21463. doi: 10.1021/acs.est.4c07236. PMID: 39211269; PMCID: PMC11360995.
Thomas H. Broschard, Manfred Wiessler, Claus-Wilhelm von der Lieth, Heinz H. Schmeiser, Translesional synthesis on DNA templates containing site-specifically placed deoxyadenosine and deoxyguanosine adducts formed by the plant carcinogen aristolochic acid, Carcinogenesis, Volume 15, Issue 10, October 1994, Pages 2331–2340, https://doi.org/10.1093/carcin/15.10.2331
L.H. Thompson, E.P. Salazar, K.W. Brookman, C.A. Hoy, Hypersensitivity to cell killing and mutation induction by chemical carcinogens in an excision repair-deficient mutant of CHO cells, Mutation Research/DNA Repair Reports, Volume 112, Issue 6, 1983, Pages 329-344, ISSN 0167-8817, https://doi.org/10.1016/0167-8817(83)90027-5.
Tu, Lan Chun, et al. “Hedamycin, a DNA Alkylator, Induces γH2AX and Chromosome Aberrations: Involvement of Phosphatidylinositol 3-Kinase–Related Kinases and DNA Replication Fork Movement.” Molecular Cancer Therapeutics, vol. 4, no. 8, August 2005, pp. 1175–85, https://doi.org/10.1158/1535-7163.MCT-05-0054.
Xiaoshan Liu, Jinyoung Lee, Kyunghee Ji, Shunichi Takeda, Kyungho Choi, Potentials and mechanisms of genotoxicity of six pharmaceuticals frequently detected in freshwater environment, Toxicology Letters, Volume 211, Issue 1, 2012, Pages 70-76, ISSN 0378-4274, https://doi.org/10.1016/j.toxlet.2012.03.003.
Yuji Ishii, Shinji Takasu, Petr Grúz, Kenichi Masumura, Kumiko Ogawa, Takehiko Nohmi, Takashi Umemura, The role of DNA polymerase ζ in benzo[a]pyrene-induced mutagenesis in the mouse lung, Mutagenesis, Volume 36, Issue 2, March 2021, Pages 155–164, https://doi.org/10.1093/mutage/geab007